Pathway: Ribosome biogenesis in eukaryotes
KEGG reference pathway map03008
Class: Genetic Information Processing > Translation

Ribosomes are the cellular factories responsible for making proteins. In eukaryotes, ribosome biogenesis involves the production and correct assembly of four rRNAs and about 80 ribosomal proteins. It requires hundreds of factors not present in the mature particle. In the absence of these proteins, ribosome biogenesis is stalled and cell growth is terminated even under optimal growth conditions. The primary pre-rRNA transcript is assembled into the 90S pre-ribosome, which contains both 40S and 60S assembly factors. Within this complex, the pre-rRNA is cleaved. pre-60S ribosomes are subjected to several sequential processing steps in the nucleoplasm involving numerous assembly intermediates before it is exported to the cytoplasm and matured into the 60S ribosomal subunit. The pre-40S ribosome is matured to the small ribosomal subunit in the cytoplasm by cleavage.

Interactions and regulation (gene names of Arabidopsis thaliana (thale cress))
* Key: -> activation, -| inhibition, => induced expression, =| repressed expression, --- binding, -+- dissociation, ..> indirect effect, -/- lost interaction, ... state change.
* eIF6B/eIF6A --- AT1G43860
* AT1G43860 --- AT3G22980

Orthologs on the map
* ribonuclease P/MRP protein subunit POP1 (POP1, K01164) [EC 3.1.26.5]: human POP1; budding yeast POP1
* small subunit 18S ribosomal RNA (SSUrRNA, K01979): human RNA18SN5, RNA18SN1, RNA18SN4, RNA18SN2, RNA18SN3, 124907161, 124907162, 124907163, 124907164, 124907165, 124907166, 124907167, 124907168, 124907169, 124907170, 124907171, 124907173, 124907174, 124907175, 124907176, 124907177, 124907178, 124907179, 124907180, 124907181, 124907182, 124907184, 124907185, 124907186, 124907187, 124907188, 124907189, 124907190, 124907191, 124907192, 124907193, 124907195, 124907196, 124907197, 124907198, 124907199, 124907200, 124907201, 124907202, 124907203, 124907204, 124907206, 124907207, 124907208, 124907209, 124907210, 124907211, 124907212, 124907213, 124907214, 124907215, 124907217, 124907218, 124907219, 124907220, 124907221, 124907222, 124907223, 124907224, 124907225, 124907226, 124907228, 124907229, 124907230, 124907231, 124907232, 124907233, 124907234, 124907235, 124907236, 124907237, 124907239, 124907240, 124907241, 124907242, 124907243, 124907441, 124907442, 124907443, 124907444, 124907445, 124907446, 124907447, 124907448, 124907449, 124907451, 124907452, 124907453, 124907454, 124907455, 124907456, 124907457, 124907601, 124907602, 124907603, 124907604, 124907605, 124907606, 124907607, 124907608, 124907609, 124907610, 124907612, 124907613, 124907614, 124907615, 124907616, 124907617, 124907618, 124907619, 124907620, 124907621, 124907623, 124907624, 124907625, 124907626, 124907627, 124907628, 124907629, 124907630, 124907631, 124907632, 124907634, 124907635, 124907636, 124907637, 124907638, 124907639, 124907640, 124907641, 124907642, 124907643, 124907645, 124907646, 124907647, 124907648, 124907649, 124907650, 124907651, 124907652, 124907653, 124907654, 124908255, 124908256, 124908258, 124908259, 124908260, 124908261, 124908262, 124908263, 124908264, 124908265, 124908266, 124908267, 124908269, 124908270, 124908271, 124908272, 124908273, 124908274, 124908275, 124908276, 124908277, 124908279, 124908280, 124908281, 124908282, 124908283, 124908284, 124908285, 124908286, 124908287, 124908288, 124908290, 124908291, 124908292, 124908293, 124908294, 124908295, 124908296, 124908297, 124908298, 124908299, 124908301, 124908302, 124908303, 124908304, 124908305, 124908306, 124908307, 124908308, 124908309, 124908311, 124908469, 124908470, 124908471, 124908472, 124908473, 124908475, 124908476, 124908477, 124908478, 124908479, 124908480, 124908481, 124908482, 124908483, 124908484, 124908485, 124908488, 124908489, MT-RNR1; budding yeast RDN18-1, RDN18-2
* large subunit 5S ribosomal RNA (LSU5S, K01981): human RNA5S1, RNA5S2, RNA5S3, RNA5S4, RNA5S5, RNA5S6, RNA5S7, RNA5S8, RNA5S9, RNA5S10, RNA5S11, RNA5S12, RNA5S13, RNA5S14, RNA5S15, RNA5S16, RNA5S17, 124905422, 124905424, 124905425, 124905426, 124905427, 124905428, 124905429, 124905430, 124905431, 124905432, 124905433, 124905434, 124905435, 124905436, 124905437, 124905438, 124905754, 124905755, 124905756, 124905757, 124905758, 124905759, 124905760, 124905761, 124905762, 124905763, 124905764, 124905765, 124905768, 124905769, 124905770, 124905771, 124905772, 124905773, 124905774, 124905775, 124905776, 124905777, 124905778, 124905779, 124905780, 124905781, 124905782, 124905783, 124905784, 124905785, 124905786, 124905787, 124905788, 124905791, 124905792, 124905793, 124905794, 124905795, 124905796, 124905797, 124905798, 124905800, 124905801, 124905802, 124905803, 124905804, 124905805, 124905807, 124905819, 124905822, 124905823, 124905824, 124905825, 124905826, 124905827, 124905828, 124905829, 124905830, 124905831, 124905832, 124905833, 124905834, 124905835, 124905836, 124905837, 124905838, 124905839, 124905840, 124905841, 124905842, 124905843, 124905844, 124905845, 124905846; budding yeast RDN5-1, RDN5-2, RDN5-3, RDN5-4, RDN5-5, RDN5-6
* large subunit 28S/25S ribosomal RNA (LSUrRNA, K01982): human RNA28SN5, RNA28SN1, RNA45SN4, RNA28SN4, RNA28SN2, RNA45SN3, RNA28SN3, 124907244, 124907245, 124907246, 124907247, 124907249, 124907250, 124907251, 124907252, 124907253, 124907254, 124907255, 124907256, 124907257, 124907259, 124907260, 124907261, 124907262, 124907263, 124907264, 124907265, 124907266, 124907267, 124907268, 124907270, 124907271, 124907272, 124907273, 124907274, 124907275, 124907276, 124907277, 124907278, 124907279, 124907281, 124907282, 124907283, 124907284, 124907285, 124907286, 124907287, 124907288, 124907289, 124907290, 124907292, 124907293, 124907294, 124907295, 124907296, 124907297, 124907298, 124907299, 124907300, 124907301, 124907303, 124907304, 124907305, 124907306, 124907307, 124907308, 124907309, 124907310, 124907311, 124907312, 124907314, 124907315, 124907316, 124907317, 124907318, 124907319, 124907320, 124907321, 124907322, 124907323, 124907325, 124907326, 124907459, 124907460, 124907461, 124907462, 124907463, 124907464, 124907465, 124907466, 124907468, 124907469, 124907470, 124907471, 124907472, 124907473, 124907474, 124907656, 124907657, 124907658, 124907659, 124907660, 124907661, 124907663, 124907664, 124907665, 124907666, 124907667, 124907668, 124907669, 124907670, 124907671, 124907672, 124907674, 124907675, 124907676, 124907677, 124907678, 124907679, 124907680, 124907681, 124907682, 124907683, 124907685, 124907686, 124907687, 124907688, 124907689, 124907690, 124907691, 124907692, 124907693, 124907695, 124907696, 124907697, 124907698, 124907699, 124907700, 124907701, 124907702, 124907703, 124907704, 124907706, 124907707, 124908312, 124908313, 124908314, 124908315, 124908317, 124908318, 124908319, 124908320, 124908321, 124908322, 124908323, 124908324, 124908325, 124908326, 124908328, 124908329, 124908330, 124908331, 124908332, 124908333, 124908334, 124908335, 124908337, 124908338, 124908339, 124908340, 124908341, 124908342, 124908343, 124908344, 124908345, 124908346, 124908348, 124908349, 124908350, 124908351, 124908352, 124908353, 124908354, 124908355, 124908356, 124908357, 124908359, 124908360, 124908361, 124908362, 124908363, 124908364, 124908365, 124908366, 124908367, 124908490, 124908491, 124908492, 124908493, 124908495, 124908496, 124908497, 124908498, 124908499, 124908500, 124908501, 124908502, 124908503, 124908505, 124908506, 124908507, 124908508, 124908509, 124908510, 124908511, MT-RNR2; budding yeast ICR1, RDN25-1, RDN25-2
* large subunit 5.8S ribosomal RNA (LSU5.8S, K01986): human RNA5-8SN5, RNA5-8SN1, RNA5-8SN4, RNA5-8SN2, RNA5-8SN3, 124907114, 124907115, 124907116, 124907117, 124907118, 124907119, 124907120, 124907121, 124907122, 124907123, 124907124, 124907125, 124907126, 124907127, 124907128, 124907129, 124907130, 124907131, 124907132, 124907133, 124907134, 124907135, 124907136, 124907137, 124907138, 124907139, 124907140, 124907141, 124907142, 124907143, 124907144, 124907145, 124907146, 124907147, 124907148, 124907149, 124907150, 124907151, 124907152, 124907153, 124907154, 124907155, 124907156, 124907160, 124907172, 124907183, 124907194, 124907205, 124907216, 124907227, 124907238, 124907248, 124907258, 124907269, 124907280, 124907291, 124907302, 124907313, 124907324, 124907327, 124907328, 124907329, 124907330, 124907331, 124907332, 124907333, 124907334, 124907335, 124907336, 124907337, 124907338, 124907339, 124907340, 124907341, 124907342, 124907343, 124907439, 124907440, 124907450, 124907458, 124907467, 124907475, 124907476, 124907477, 124907478, 124907479, 124907480, 124907481, 124907482, 124907483, 124907484, 124907485, 124907486, 124907572, 124907573, 124907574, 124907575, 124907576, 124907577, 124907578, 124907579, 124907580, 124907581, 124907582, 124907584, 124907585, 124907586, 124907587, 124907588, 124907589, 124907590, 124907591, 124907592, 124907593, 124907594, 124907595, 124907596, 124907597, 124907598, 124907600, 124907611, 124907622, 124907633, 124907644, 124907655, 124907662, 124907673, 124907684, 124907694, 124907705, 124907709, 124907710, 124907711, 124907712, 124907713, 124907714, 124907715, 124907716, 124907717, 124907718, 124907719, 124907720, 124907721, 124908237, 124908238, 124908239, 124908240, 124908241, 124908242, 124908243, 124908244, 124908245, 124908246, 124908247, 124908248, 124908249, 124908250, 124908257, 124908268, 124908278, 124908289, 124908300, 124908310, 124908316, 124908327, 124908336, 124908347, 124908358, 124908368, 124908369, 124908370, 124908371, 124908372, 124908373, 124908374, 124908375, 124908376, 124908377, 124908378, 124908379, 124908380, 124908381, 124908382, 124908383, 124908384, 124908385, 124908386, 124908387, 124908388, 124908389, 124908390, 124908391, 124908392, 124908393, 124908474, 124908494, 124908504, 124908512, 124908513, 124908514, 124908515, 124908516, 124908517, 124908518, 124908519, 124908520, 124908521, 124908522, 124908523, 124908524, 124908525, 124908527, 124908528
* casein kinase II subunit alpha (CSNK2A, K03097) [EC 2.7.11.1]: human CSNK2A1, CSNK2A2, CSNK2A3; budding yeast CKA1, CKA2
* casein kinase II subunit beta (CSNK2B, K03115): human CSNK2B; budding yeast CKB1, CKB2
* translation initiation factor 6 (EIF6, K03264): human EIF6; budding yeast TIF6
* ribonuclease P/MRP protein subunit POP5 (POP5, K03537) [EC 3.1.26.5]: human POP5; budding yeast POP5
* ribonuclease P protein subunit POP4 (POP4, RPP29, K03538) [EC 3.1.26.5]: human POP4; budding yeast POP4
* ribonuclease P/MRP protein subunit RPP1 (RPP1, RPP30, K03539) [EC 3.1.26.5]: human RPP30; budding yeast RPP1
* ribonuclease III (rnc, DROSHA, K03685) [EC 3.1.26.3]: human DROSHA; budding yeast RNT1; E. coli rnc
* nucleolar GTP-binding protein (NOG1, K06943): human GTPBP4; budding yeast NOG1
* RIO kinase 1 (RIOK1, K07178) [EC 2.7.11.1]: human RIOK1; budding yeast RIO1
* RIO kinase 2 (RIOK2, K07179) [EC 2.7.11.1]: human RIOK2; budding yeast RIO2
* 60S ribosomal export protein NMD3 (NMD3, K07562): human NMD3; budding yeast NMD3
* GTP-binding nuclear protein Ran (RAN, K07936): human RAN; budding yeast GSP1, GSP2
* RNA 3'-terminal phosphate cyclase-like protein (RCL1, K11108): human RCL1; budding yeast RCL1
* H/ACA ribonucleoprotein complex subunit 1 (GAR1, NOLA1, K11128): human GAR1; budding yeast GAR1
* H/ACA ribonucleoprotein complex subunit 2 (NHP2, NOLA2, K11129): human NHP2; budding yeast NHP2
* H/ACA ribonucleoprotein complex subunit 3 (NOP10, NOLA3, K11130): human NOP10; budding yeast NOP10
* H/ACA ribonucleoprotein complex subunit 4 (DKC1, NOLA4, K11131) [EC 5.4.99.-]: human DKC1; budding yeast CBF5
* RNA-binding protein NOB1 (NOB1, K11883): human NOB1; budding yeast NOB1
* 5'-3' exoribonuclease 1 (XRN1, SEP1, K12618) [EC 3.1.13.-]: human XRN1; budding yeast XRN1
* 5'-3' exoribonuclease 2 (XRN2, RAT1, K12619) [EC 3.1.13.-]: human XRN2; budding yeast RAT1
* U4/U6 small nuclear ribonucleoprotein SNU13 (SNU13, NHP2L, K12845): human SNU13; budding yeast SNU13
* oligoribonuclease (orn, REX2, K13288) [EC 3.1.-.-]: human REXO2; budding yeast REX2; E. coli orn
* nuclear RNA export factor (NXF, TAP, K14284): human NXF1, NXF5, NXF3, NXF2, NXF2B; budding yeast MEX67
* NTF2-related export protein 1/2 (NXT1_2, P15, K14285): human NXT1, NXT2
* exportin-1 (XPO1, CRM1, K14290): human XPO1; budding yeast CRM1
* small nucleolar RNA SNORD3 (SNORD3, U3, K14483): human SNORD3F, SNORD3G, SNORD3J, SNORD3I, SNORD3E, SNORD3H, SNORD3K, 124900922, 124901220, 124901221, 124901505, 124901506, 124901507, 124901508, 124901509, 124901858, 124901859, 124901860, 124902100, 124902101, 124902595, 124902596, 124902847, 124903435, 124903436, 124903594, 124903595, 124904151, 124904381, 124904666, 124904668, 124904669, 124904802, 124904804, 124904983, 124905065, 124905290, 124905291, 124905292, 124905415, 124906193, 124906194, 124906195, 124906377, 124906378, 124906379, 124906380, 124906381, 124906382, SNORD3B-1, SNORD3A, SNORD3B-2, SNORD3C, SNORD3D; budding yeast SNR17A, SNR17B
* N-acetyltransferase 10 (NAT10, KRE33, K14521) [EC 2.3.1.-]: human NAT10; budding yeast KRE33
* ribonuclease P/MRP protein subunit POP3 (POP3, K14522) [EC 3.1.26.5]: budding yeast POP3
* ribonucleases P/MRP protein subunit RPP38 (RPP38, K14523) [EC 3.1.26.5]: human RPP38
* ribonuclease P/MRP protein subunit POP6 (POP6, K14524) [EC 3.1.26.5]: budding yeast POP6
* ribonucleases P/MRP protein subunit RPP25 (RPP25, K14525) [EC 3.1.26.5]: human RPP25L, RPP25
* ribonuclease P/MRP protein subunit POP7 (POP7, RPP2, K14526) [EC 3.1.26.5]: budding yeast POP7
* ribonuclease P/MRP protein subunit RPP20 (RPP20, POP7, K14527) [EC 3.1.26.5]: human POP7
* ribonuclease P/MRP protein subunit POP8 (POP8, K14528) [EC 3.1.26.5]: budding yeast POP8
* ribonucleases P/MRP protein subunit RPP40 (RPP40, K14530) [EC 3.1.26.5]: human RPP40
* ribonuclease MRP protein subunit SNM1 (SNM1, K14531): budding yeast SNM1
* ribonuclease MRP protein subunit RMP1 (RMP1, K14532): budding yeast RMP1
* ribosome assembly protein 1 (RIA1, K14536) [EC 3.6.5.-]: human EFL1; budding yeast RIA1
* nuclear GTP-binding protein (NUG2, GNL2, K14537): human GNL2; budding yeast NOG2
* nuclear GTP-binding protein (NUG1, GNL3, K14538): human GNL3, GNL3L; budding yeast NUG1
* large subunit GTPase 1 (LSG1, K14539) [EC 3.6.1.-]: human LSG1; budding yeast LSG1
* mRNA transport regulator MTR2 (MTR2, K14543): budding yeast MTR2
* U3 small nucleolar RNA-associated protein 22 (UTP22, NOL6, K14544): human NOL6; budding yeast UTP22
* ribosomal RNA-processing protein 7 (RRP7, K14545): human RRP7A; budding yeast RRP7
* U3 small nucleolar RNA-associated protein 5 (UTP5, WDR43, K14546): human WDR43; budding yeast UTP5
* U3 small nucleolar RNA-associated protein 8 (UTP8, K14547): budding yeast UTP8
* U3 small nucleolar RNA-associated protein 4 (UTP4, CIRH1A, K14548): human UTP4; budding yeast UTP4
* U3 small nucleolar RNA-associated protein 15 (UTP15, K14549): human UTP15; budding yeast UTP15
* U3 small nucleolar RNA-associated protein 10 (UTP10, HEATR1, K14550): human HEATR1; budding yeast UTP10
* U3 small nucleolar RNA-associated protein 9 (UTP9, K14551): budding yeast UTP9
* NET1-associated nuclear protein 1 (U3 small nucleolar RNA-associated protein 17) (NAN1, UTP17, K14552): human WDR75; budding yeast NAN1
* U3 small nucleolar RNA-associated protein 18 (UTP18, K14553): human UTP18; budding yeast UTP18
* U3 small nucleolar RNA-associated protein 21 (UTP21, WDR36, K14554): human WDR36; budding yeast UTP21
* U3 small nucleolar RNA-associated protein 13 (UTP13, TBL3, K14555): human TBL3; budding yeast UTP13
* U3 small nucleolar RNA-associated protein 12 (DIP2, UTP12, K14556): human WDR3; budding yeast DIP2
* U3 small nucleolar RNA-associated protein 6 (UTP6, K14557): human UTP6; budding yeast UTP6
* periodic tryptophan protein 2 (PWP2, UTP1, K14558): human 102724159, PWP2; budding yeast PWP2
* U3 small nucleolar RNA-associated protein MPP10 (MPP10, K14559): human MPHOSPH10; budding yeast MPP10
* U3 small nucleolar ribonucleoprotein protein IMP3 (IMP3, K14560): human IMP3; budding yeast IMP3
* U3 small nucleolar ribonucleoprotein protein IMP4 (IMP4, K14561): human IMP4; budding yeast IMP4
* Treacher Collins syndrome protein (TCOF1, K14562): human TCOF1
* rRNA 2'-O-methyltransferase fibrillarin (NOP1, FBL, K14563) [EC 2.1.1.-]: human FBL, FBLL1; budding yeast NOP1
* nucleolar protein 56 (NOP56, K14564): human NOP56; budding yeast NOP56
* nucleolar protein 58 (NOP58, K14565): human NOP58; budding yeast NOP58
* U3 small nucleolar RNA-associated protein 24 (UTP24, FCF1, K14566): human FCF1; budding yeast FCF1
* U3 small nucleolar RNA-associated protein 14 (UTP14, K14567): human UTP14A, UTP14C; budding yeast UTP14
* rRNA small subunit pseudouridine methyltransferase Nep1 (EMG1, NEP1, K14568) [EC 2.1.1.260]: human EMG1; budding yeast EMG1
* ribosome biogenesis protein BMS1 (BMS1, K14569): human BMS1; budding yeast BMS1
* RNA exonuclease (REX1, REXO1, K14570) [EC 3.1.-.-]: human REXO1L7P, 101929601, 101929627, REXO1L1P, REXO1, REXO5; budding yeast RNH70, REX3
* ribosome biogenesis ATPase (RIX7, NVL, K14571): human NVL; budding yeast RIX7
* midasin (MDN1, REA1, K14572): human MDN1; budding yeast REA1
* nucleolar protein 4 (NOP4, RBM28, K14573): human RBM28; budding yeast NOP4
* ribosome maturation protein SDO1 (SDO1, SBDS, K14574): human SBDS; budding yeast SDO1
* ATPase family gene 2 protein homolog A (AFG2A, DRG1, K14575): human AFG2A; budding yeast AFG2
* small nucleolar RNA MRP (RMRP, K14576): human RMRP
* casein kinase I homolog HRR25 (HRR25, K14758) [EC 2.7.11.1]: budding yeast HRR25
* adenylate kinase (AK6, FAP7, K18532) [EC 2.7.4.3]: human AK6; budding yeast FAP7
* small nucleolar RNA MRP (NME1, K26477): budding yeast NME1

Related pathways
* Ribosome (map03010)

References
* Freed EF et al. When ribosomes go bad: diseases of ribosome biogenesis. Mol Biosyst 6:481-93 (2010) doi:10.1039/b919670f
* Perez-Fernandez J et al. The 90S preribosome is a multimodular structure that is assembled through a hierarchical mechanism. Mol Cell Biol 27:5414-29 (2007) doi:10.1128/MCB.00380-07
* Strunk BS and Karbstein K. Powering through ribosome assembly. RNA 15:2083-104 (2009) doi:10.1261/rna.1792109
* Granneman S and Baserga SJ. Ribosome biogenesis: of knobs and RNA processing. Exp Cell Res 296:43-50 (2004) doi:10.1016/j.yexcr.2004.03.016
* Kressler D et al. Driving ribosome assembly. Biochim Biophys Acta 1803:673-83 (2010) doi:10.1016/j.bbamcr.2009.10.009
* PubMed ids linked to this entry: 15120992, 17515605, 19850913, 19879902, 20174677
